lysine butyrate
Danio rerio, Comparative Toxicogenomics Database, MeSH C033017

Effects on cell and tissue processes:
- [Cadmium affects metabolic process] which results in increased abundance of lysine butyrate, in Intestines (PMID 39288879)
